Pathway: dUMP biosynthesis
Organism: Methanococcus maripaludis (strain DSM 14266 / JCM 13030 / NBRC 101832 / S2 / LL)

Class: Pyrimidine metabolism

Sub-pathway: dUMP from dCTP
Step 1 of 1: dCTP deaminase, dUMP-forming, gene dcd (MMP1426), UniProt Q6LXC6, EC 3.5.4.30
  dCTP + 2 H2O = dUMP + NH4(+) + diphosphate [RHEA:19205]
  Function: Bifunctional enzyme that catalyzes both the deamination of dCTP to dUTP and the hydrolysis of dUTP to dUMP without releasing the toxic dUTP intermediate.
  Evidence for the pathway: by sequence model
